PLEKHA2 (pleckstrin homology domain containing, family A (phosphoinositide binding specific) member 2)
Signalling relations curated in SPIKE. Organism: Homo sapiens.

- Interacts with: MPDZ [PMID 14516276]; PTPN13 [PMID 14516276]